12-Deoxyaklanonic acid (cpd09172) in ModelSEED biochemistry

formula C21H16O7, charge -2, mass 380.0; SMILES CCC(=O)CC(=O)c1c(CC(=O)[O-])cc2cc3cccc(O)c3c([O-])c2c1O; InChIKey MDGPFBMZGPFTQR-UHFFFAOYSA-L

Synonyms: 12-deoxyaklanoate; [4,5-dihydroxy-10-oxo-3-(3-oxopentanoyl)-9H-anthracen-2-yl]acetate; aklanonic acid anthrone

KEGG C12420; MetaCyc CPD-15771

Formed in:
- 7,9,12-Decaketide intermediate 6 <=> 12-Deoxyaklanonic acid (rxn16167)
- 6-[3-hydroxy-2-(3,5,7-trioxononanoyl)phenyl]-3,5-dioxohexanoate => 2 H2O + H+ + 12-Deoxyaklanonic acid (rxn44186)
Consumed in:
- 12-Deoxyaklanonic acid => Aklanonic acid (rxn04511)
- O2 + H+ + 12-Deoxyaklanonic acid => H2O + Aklanonic acid (rxn39748)